N-acetylneuraminate degradation in Synechococcus elongatus (strain ATCC 33912 / PCC 7942 / FACHB-805) (Anacystis nidulans R2)

Class: Amino-sugar metabolism

Sub-pathway: D-fructose 6-phosphate from N-acetylneuraminate
Step 3 of 5: N-acetylmannosamine-6-phosphate 2-epimerase, gene nanE (Synpcc7942_2464), UniProt Q31KC5, EC 5.1.3.9
  an N-acyl-D-mannosamine 6-phosphate => an N-acyl-D-glucosamine 6-phosphate [RHEA:23932]
  aldehydo-N-acetyl-D-mannosamine 6-phosphate => N-acetyl-D-glucosamine 6-phosphate [RHEA:25257]
  Function: Epimerase involved in the degradation of sialic acid. Converts N-acetylmannosamine-6-phosphate (ManNAc-6-P) to N-acetylglucosamine-6-phosphate (GlcNAc-6-P).
  Evidence for the pathway: by sequence model
